Nxnl1 (MGI:MGI:1924446)
Organism: Mus musculus
Type: Gene Ontology causal activity model

Other statements:
- Nxnl1 (located in mitochondrion (part of brain)) [high throughput direct assay: PMID 14651853]
- Nxnl1 (located in mitochondrion (part of liver)) [high throughput direct assay: PMID 14651853]
- Nxnl1 (located in mitochondrion (part of metanephros)) [high throughput direct assay: PMID 14651853]